Protein: Il3ra (interleukin 3 receptor, alpha chain)
Species: Mus musculus
Database: PhosphoSitePlus regulatory sites
Protein type: Membrane protein, integral
UniProt: P26952

Modified sites with a known effect (1):
- K357 ubiquitylation: GLLLWWRkSLLYRLC | function: protein degradation | note: lung innate immunity and in?ammation in vivo | PMID 31990690
